Organism: Homo sapiens

Regulation collected from pathway and interaction resources:
ULK1 (Serine/threonine-protein kinase ULK1) activates [this gene product] [ARN, HINT, KEGG, REACH, RLIMS-P, SIGNOR, Sparser; PMID 23685627, 27046250, 27938392, 29313410, 29371398, 30397185, 31554253]
FOXO1 (Forkhead box protein O1) acts on [this gene product] [ARN; PMID 22992773]
FOXO3 (Forkhead box protein O3) acts on [this gene product] [ARN; PMID 22992773]
MYC (Myc proto-oncogene protein) inhibits [this gene product] [SPIKE; PMID 17093053]
Signalling regulators without a cited paper, each activates [this gene product]: ATG13, STX17 [KEGG]; EPM2A+NHLRC1 [KEGG-MEDICUS]
AR (Androgen receptor) regulates transcription of [this gene product] [HTRIdb; PMID 20610535]
FOXP3 (Forkhead box protein P3) regulates transcription of [this gene product] [HTRIdb; PMID 20554955]
hsa-miR-129 targets the mRNA of [this gene product] [miRTarBase; PMID 33637694]
hsa-miR-152-3p targets the mRNA of [this gene product] [ncRDeathDB; PMID 25650716]
hsa-miR-152-5p targets the mRNA of [this gene product] [ncRDeathDB; PMID 25650716]
hsa-miR-188-3p targets the mRNA of [this gene product] [miRTarBase; PMID 33764843]
hsa-miR-195-3p targets the mRNA of [this gene product] [ncRDeathDB; PMID 23361941]
hsa-miR-195-5p targets the mRNA of [this gene product] [miRTarBase, ncRDeathDB; PMID 23361941]
hsa-miR-493-5p targets the mRNA of [this gene product] [miRTarBase; PMID 34055628]
Phosphorylation at Ser29 by ULK1 [PhosphoSite, REACH, RLIMS-P, SIGNOR, Sparser; PMID 27938392, 29313410, 29371398, 30397185, 31554253]
Binding partners, no direction known: BECN2 [BioGRID, HINT, KEGG; PMID 28218432, 23954414]; GABARAPL1 [ELM, HINT; PMID 30767700]; MIS18A [HuRI, IntAct; PMID 32296183]; PIK3R4 [HINT, InnateDB; PMID 18843052, 20562859, 22493499, 25490155, 28757208, 33961781, 35271311]

Intercellular roles and location: intracellular
SIGNOR pathways: Autophagy

Target: ATG14
Identifier: Q6ZNE5
Protein name: Beclin 1-associated autophagy-related key regulator